Regulator: CHRNB1
Type: protein
Organism: Homo sapiens
Identifier: P11230
Protein name: Acetylcholine receptor subunit beta

Targets:
CHRNB1 is a component of Muscle-type nicotinic acetylcholine receptor complex, alpha1-beta1-delta-epsilon (complex). PMID 15701510
CHRNB1 is a component of Muscle-type nicotinic acetylcholine receptor complex, alpha1-beta1-delta-gamma (complex). PMID 15701510